Reaction catalysed:
- 2-O,3-dimethylflaviolin + (2E)-geranyl diphosphate + H(+) = 7-O-geranyl-2-O,3-dimethylflaviolin + diphosphate
Rhea reactions: 2-O,3-dimethylflaviolin + (2E)-geranyl diphosphate + H(+) = 7-O-geranyl-2-O,3-dimethylflaviolin + diphosphate (RHEA:33839)

Swiss-Prot proteins (1 in 1 organisms):
- Streptomyces sp. (strain KO-3988): fur7 (Q2L6E3)

This is EC 2.5.1.125, 7-geranyloxy-5-hydroxy-2-methoxy-3-methylnaphthalene-1,4-dione synthase.
Class: Transferases (EC 2.-.-.-) > Transferring alkyl or aryl groups, other than methyl groups (EC 2.5.-.-) > Transferring alkyl or aryl groups, other than methyl groups (EC 2.5.1.-)
Comments:
- The enzyme is involved in furaquinocin biosynthesis in the bacterium Streptomyces sp. KO-3988.
- It catalyzes the transfer of a geranyl group to 2-O,3-dimethylflaviolin to yield 7-O-geranyl-2-O,3-dimethylflaviolin and 6-linalyl-2-O,3-dimethylflaviolin (cf. EC 2.5.1.124) in a 1:10 ratio.
